SRRT: innate immunity interactions
Curated in InnateDB. Organism: Homo sapiens.

APP physically associates with SRRT (physical association). protein array, PMID 21832049
BMI1 physically associates with SRRT (physical association). coimmunoprecipitation, epithelial cell, prostate gland, PMID 24457600